MNXR184519: reaction in the MetaNetX namespace

Reaction: 7-dihydroxy-bacteriochlorophyllide-d + 5'-deoxyadenosine + H(+) + L-methionine = 7-hydroxy-bacteriochlorophyllide-d + S-adenosyl-L-methionine + H2O
Mass and charge balanced.
Compounds:
- 7-dihydroxy-bacteriochlorophyllide-d (MNXM1101011; seedM:cpd36355), C33H31MgN4O6*3, charge -1, SMILES [*]CC1=C2C=C3C(CC([*])[*])=C(C(O)O)C4=CC5=C(C(C)O)C(C)=C6C=C7[C@@H](C)[C@H](CCC(=O)[O-])C8=C9CC(=O)C1=C9N2[Mg](N65)(N78)~N34
- 5'-deoxyadenosine (MNXM1103313; chebi:17319), C10H13N5O3, charge 0, SMILES C[C@H]1O[C@@H](N2C=NC3=C2N=CN=C3N)[C@H](O)[C@@H]1O
- H(+) (MNXM1; mnx:PROTON), H, charge 1, SMILES [H+]
- L-methionine (MNXM738804; chebi:57844), C5H11NO2S, charge 0, SMILES CSCC[C@H]([NH3+])C(=O)[O-]
- 7-hydroxy-bacteriochlorophyllide-d (MNXM1101045; seedM:cpd36568), C33H31MgN4O5*3, charge -1, SMILES [*]CC1=C2C=C3C(CC([*])[*])=C(CO)C4=CC5=C(C(C)O)C(C)=C6C=C7[C@@H](C)[C@H](CCC(=O)[O-])C8=C9CC(=O)C1=C9N2[Mg](N65)(N78)~N43
- S-adenosyl-L-methionine (MNXM1363767; chebi:59789), C15H23N6O5S, charge 1, SMILES C[S+](CC[C@H]([NH3+])C(=O)[O-])C[C@H]1O[C@@H](N2C=NC3=C2N=CN=C3N)[C@H](O)[C@@H]1O
- H2O (WATER; mnx:WATER), H2O, charge 0, SMILES [H]O[H]

The same reaction in each source database:
- ModelSEED rxn42273: H2O + S-Adenosyl-L-methionine + 7-hydroxy-bacteriochlorophyllide-d = L-Methionine + H+ + 5'-Deoxyadenosine + 7-dihydroxy-bacteriochlorophyllide-d
